Reaction: sn-Glycerol 3-phosphate + CDP-1,2-dipalmitoylglycerol <-> CMP + Dipalmitoyl phosphatidic acid (SABIO-RK)

Arabidopsis thaliana: CDP-diacylglycerol---glycerol-3-phosphate 3-phosphatidyltransferase (EC 2.7.8.5), PGPS1 (O80952). Source: Phosphatidylglycerophosphate synthases from Arabidopsis thaliana (PMID 11741606).
  CDP-1,2-dipalmitoylglycerol + sn-Glycerol 3-phosphate => Dipalmitoyl phosphatidic acid + CMP; cofactor Mn2+; recombinant; pH 8.5, 30 °C; Km(CDP-1,2-dipalmitoylglycerol) 1.2e-05 M, concentration(CDP-1,2-dipalmitoylglycerol) 5e-05 M, concentration(Mn2+) 0.01 M, Km(sn-Glycerol 3-phosphate) 5.2e-05 M, concentration(sn-Glycerol 3-phosphate) 0.0001 M
Arabidopsis thaliana: CDP-diacylglycerol---glycerol-3-phosphate 3-phosphatidyltransferase (EC 2.7.8.5), PGPS2 (Q9M2W3). Source: Phosphatidylglycerophosphate synthases from Arabidopsis thaliana (PMID 11741606).
  CDP-1,2-dipalmitoylglycerol + sn-Glycerol 3-phosphate => CMP + Dipalmitoyl phosphatidic acid; cofactor Mn2+; recombinant; pH 8.5, 30 °C; concentration(sn-Glycerol 3-phosphate) 0.0001 M, concentration(Mn2+) 0.01 M, concentration(CDP-1,2-dipalmitoylglycerol) 5e-05 M, Km(sn-Glycerol 3-phosphate) 6.2e-05 M, Km(CDP-1,2-dipalmitoylglycerol) 1.7e-05 M